D-myo-inositol (3,4,5,6)-tetrakisphosphate biosynthesis

Organisms with evidence: Homo sapiens, Arabidopsis thaliana, Zea mays
Source: MetaCyc

Identifier: PWY-6365
Pathway class: Cyclitol Biosynthesis
Part of: superpathway of inositol phosphate compounds
Expected taxonomic range: Eukaryota
Key reactions: myo-inositol-1,3,4,5,6-pentakisphosphate 1-phosphatase

Reactions in order:
1. D-myo-inositol (1,3,4)-trisphosphate + ATP => H+ + D-myo-inositol (1,3,4,6)-tetrakisphosphate + ADP (EC 2.7.1.159; 2.7.1.133-RXN)
   enzyme: inositol 1,3,4-triphosphate 6 kinase [Homo sapiens], encoded by ITPK1 (Q13572)
   enzyme: Ins(1,3,4)P3 6-kinase [Arabidopsis thaliana], encoded by ITPK1 (At5g16760)
2. D-myo-inositol (1,3,4,6)-tetrakisphosphate + ATP => H+ + D-myo-inositol 1,3,4,5,6-pentakisphosphate + ADP (EC 2.7.1.140; 2.7.1.140-RXN)
   enzyme: inositol 1,3,4,6-tetrakisphosphate 5-kinase [Homo sapiens], encoded by IPMK (Q8NFU5); located in nuclear lumen
   enzyme: inositol-1,3,4,6-tetrakis phosphate 5-kinase, gene not recorded
   enzyme: myo-inositol-1,3,4,6-tetrakisphosphate 5-kinase [Arabidopsis thaliana], encoded by IPK2β (At5g61760)
   enzyme: myo-inositol-1,3,4,-tetrakisphosphate 5-kinase [Arabidopsis thaliana], encoded by IPK2α (At5g07370)
3. D-myo-inositol 1,3,4,5,6-pentakisphosphate + H2O => D-myo-inositol (3,4,5,6)-tetrakisphosphate + phosphate (EC 3.1.3.-; RXN-10955)
   enzyme: myo-inositol-1,3,4,5,6-pentakisphosphate 1-phosphatase [Homo sapiens], encoded by ITPK1 (Q13572); activated by D-myo-inositol (1,3,4)-trisphosphate
4. H+ + D-myo-inositol 1,3,4,5,6-pentakisphosphate + ADP <=> D-myo-inositol (3,4,5,6)-tetrakisphosphate + ATP (EC 2.7.1.134; 2.7.1.134-RXN)
   enzyme: inositol-tetrakisphosphate 1-kinase [Homo sapiens], encoded by ITPK1 (Q13572)
   enzyme: myo-inositol polyphosphate kinase, gene not recorded
   enzyme: myo-inositol polyphosphate kinase [Zea mays], encoded by Ipk
   follows step 2

Genes (5): ITPK1, IPMK, IPK2β, IPK2α, Ipk
